MNXR158644: 3-Hydroxyacyl Coenzyme A Dehydrogenase

Reaction: NADH + H(+) + 3-Oxononanoyl Coenzyme A = (3R)-hydroxynonanoyl-CoA + NAD(+)
Mass and charge balanced.
Compounds:
- NADH (MNXM10; chebi:57945), C21H27N7O14P2, charge -2, SMILES NC(=O)C1=CN([C@@H]2O[C@H](COP(=O)([O-])OP(=O)([O-])OC[C@H]3O[C@@H](N4C=NC5=C4N=CN=C5N)[C@H](O)[C@@H]3O)[C@@H](O)[C@H]2O)C=CC1
- H(+) (MNXM1; mnx:PROTON), H, charge 1, SMILES [H+]
- 3-Oxononanoyl Coenzyme A (MNXM744553; biggM:M00889), C30H46N7O18P3S, charge -4, SMILES CCCCCCC(=O)CC(=O)SCCNC(=O)CCNC(=O)[C@H](O)C(C)(C)COP(=O)([O-])OP(=O)([O-])OC[C@H]1O[C@@H](N2C=NC3=C(N)N=CN=C32)[C@H](O)[C@@H]1OP(=O)([O-])[O-]
- (3R)-hydroxynonanoyl-CoA (MNXM1101953; metacycM:CPD-15658), C30H48N7O18P3S, charge -4, SMILES CCCCCC[C@@H](O)CC(=O)SCCNC(=O)CCNC(=O)[C@H](O)C(C)(C)COP(=O)([O-])OP(=O)([O-])OC[C@H]1O[C@@H](N2C=NC3=C2N=CN=C3N)[C@H](O)[C@@H]1OP(=O)([O-])[O-]
- NAD(+) (MNXM8; chebi:57540), C21H26N7O14P2, charge -1, SMILES NC(=O)C1=CC=C[N+]([C@@H]2O[C@H](COP(=O)([O-])OP(=O)([O-])OC[C@H]3O[C@@H](N4C=NC5=C4N=CN=C5N)[C@H](O)[C@@H]3O)[C@@H](O)[C@H]2O)=C1

The same reaction in each source database:
- BiGG HMR_3196 (3-Hydroxyacyl Coenzyme A Dehydrogenase): H+ + Nicotinamide adenine dinucleotide - reduced + 3-Oxononanoyl Coenzyme A = Nicotinamide adenine dinucleotide + 3-Hydroxynonanoyl Coenzyme A
